Organism: Shewanella baltica (strain OS185)

Sub-pathway: 5-amino-1-(5-phospho-D-ribosyl)imidazole-4-carboxamide from 5-amino-1-(5-phospho-D-ribosyl)imidazole-4-carboxylate
Step 1 of 2: Phosphoribosylaminoimidazole-succinocarboxamide synthase, gene purC (Shew185_0527), UniProt A6WIQ6, EC 6.3.2.6
  5-amino-1-(5-phospho-D-ribosyl)imidazole-4-carboxylate + L-aspartate + ATP = (2S)-2-[5-amino-1-(5-phospho-beta-D-ribosyl)imidazole-4-carboxamido]succinate + ADP + phosphate + 2 H(+) [RHEA:22628]
  Evidence for the pathway: by sequence model

Sub-pathway: N(2)-formyl-N(1)-(5-phospho-D-ribosyl)glycinamide from N(1)-(5-phospho-D-ribosyl)glycinamide (formate route)
Step 1 of 1: Formate-dependent phosphoribosylglycinamide formyltransferase, gene purT (Shew185_1059), UniProt A6WK72, EC 6.3.1.21
  N(1)-(5-phospho-beta-D-ribosyl)glycinamide + formate + ATP => N(2)-formyl-N(1)-(5-phospho-beta-D-ribosyl)glycinamide + ADP + phosphate + H(+) [RHEA:24829]
  Function: Involved in the de novo purine biosynthesis. Catalyzes the transfer of formate to 5-phospho-ribosyl-glycinamide (GAR), producing 5-phospho-ribosyl-N-formylglycinamide (FGAR). Formate is provided by PurU via hydrolysis of 10-formyl-tetrahydrofolate.
  Evidence for the pathway: by sequence model

Sub-pathway: 5-amino-1-(5-phospho-D-ribosyl)imidazole from N(2)-formyl-N(1)-(5-phospho-D-ribosyl)glycinamide
Step 2 of 2: Phosphoribosylformylglycinamidine cyclo-ligase, gene purM (Shew185_1730), UniProt A6WM34, EC 6.3.3.1
  2-formamido-N(1)-(5-O-phospho-beta-D-ribosyl)acetamidine + ATP = 5-amino-1-(5-phospho-beta-D-ribosyl)imidazole + ADP + phosphate + H(+) [RHEA:23032]
  Location: Cytoplasm
  Evidence for the pathway: by sequence model

Pathway: IMP biosynthesis via de novo pathway (purine metabolism) in Shewanella baltica (strain OS185).
